Organism: Homo sapiens

Ligands in cell-cell communication lists:
1. COL4A1 (Collagen alpha-1(IV) chain): listed by CellChatDB v2, CellPhoneDB v5, ConnectomeDB2025, ICELLNET v2, OmniPath ligrecextra; ADGRG signalling; cell-cell contact; Adhesion by Collagen/Integrin; adhesion-adhesion; ECM interaction: Adhesion GPCR; inferred from the human pair; PMID 31462748, 28968187, 25118328
2. COL4A2 (Collagen alpha-2(IV) chain): listed by CellChatDB v2, CellPhoneDB v5, ConnectomeDB2025, ICELLNET v2, OmniPath ligrecextra; ADGRG signalling; cell-cell contact; Adhesion by Collagen/Integrin; adhesion-adhesion; ECM interaction: Adhesion GPCR; inferred from the human pair; PMID 31462748, 28968187, 25118328
3. COL4A3 (Collagen alpha-3(IV) chain): listed by CellChatDB v2, CellPhoneDB v5, ConnectomeDB2025, ICELLNET v2, OmniPath ligrecextra; ADGRG signalling; cell-cell contact; Adhesion by Collagen/Integrin; adhesion-adhesion; ECM interaction: Adhesion GPCR; inferred from the human pair; PMID 31462748, 28968187, 25118328
4. COL4A4 (Collagen alpha-4(IV) chain): listed by CellChatDB v2, CellPhoneDB v5, ConnectomeDB2025, ICELLNET v2, OmniPath ligrecextra; ADGRG signalling; cell-cell contact; Adhesion by Collagen/Integrin; adhesion-adhesion; ECM interaction: Adhesion GPCR; inferred from the human pair; PMID 31462748, 28968187, 25118328
5. COL4A5 (Collagen alpha-5(IV) chain): listed by CellChatDB v2, CellPhoneDB v5, ConnectomeDB2025, ICELLNET v2, OmniPath ligrecextra; ADGRG signalling; cell-cell contact; Adhesion by Collagen/Integrin; adhesion-adhesion; ECM interaction: Adhesion GPCR; inferred from the human pair; PMID 31462748, 28968187, 25118328
6. COL4A6 (Collagen alpha-6(IV) chain): listed by CellChatDB v2, CellPhoneDB v5, ConnectomeDB2025, ICELLNET v2, OmniPath ligrecextra; ADGRG signalling; cell-cell contact; Adhesion by Collagen/Integrin; adhesion-adhesion; ECM interaction: Adhesion GPCR; inferred from the human pair; PMID 31462748, 28968187, 25118328
7. LAMA2 (Laminin subunit alpha-2): listed by CellChatDB v2, CellPhoneDB v5, ConnectomeDB2025, ICELLNET v2, OmniPath ligrecextra; ADGRG signalling; cell-cell contact; ligand-receptor; ECM interaction: Adhesion GPCR; inferred from the human pair; PMID 31462748, 28968187, 25695270
8. PRNP (Alternative prion protein): listed by CellChatDB v2, CellPhoneDB v5, ConnectomeDB2025, ICELLNET v2; ADGRG signalling; cell-cell contact; ligand-receptor; Adhesion GPCR; PMID 31462748, 28968187, 27501152
9. Glycerol: listed by MetaLinksDB; metabolite binding; score 608
10. Polyethylene glycol: listed by MetaLinksDB; metabolite binding; score 603
11. Sulfate: listed by MetaLinksDB; metabolite binding; score 545

Receptor: ADGRG6
Protein name: Adhesion G protein-coupled receptor G6